EC 2.4.1.183: alpha-1,3-glucan synthase (BRENDA)
Reaction: UDP-glucose + [alpha-D-glucosyl-(1->3)]n = UDP + [alpha-D-glucosyl-(1->3)]n+1
Class: Transferases > Glycosyltransferases > Hexosyltransferases
Synonyms: 1,3-alpha-D-glucan synthase, AbagsA, AbagsB, AbagsC, AbagsD, AbagsE, AGS, Ags1, AGS2, AGS3, agsA, glucosyltransferase, uridine diphosphoglucose-1,3-alpha-glucan, PcagsA, PcagsB, PcagsC, uridine diphosphoglucose-1,3-alpha-glucan glucosyltransferase

Protein:
- Lactobacillus helveticus NCC2745, Aspergillus nidulans, Aspergillus nidulans ABPU1, Aspergillus oryzae [Jolly 2002, Miyazawa 2018, He 2018]
- AHT strain; Streptococcus mutans, Streptococcus mutans AHT [Yamashita 1989]
- Aspergillus niger responds to cell wall stress by transcriptional activation of cell wall reinforcing genes including agsA (encoding a alpha-1,3-glucan synthase) through an RIm1p-like transcription factor.; Aspergillus niger, Aspergillus niger N402 [Damveld 2005b]
- G10 a spontaneous nitrate reductase mutant of strain CBS 144-89; Aspergillus fumigatus [Maubon 2006]
- gene epsF; Lactobacillus helveticus [Jolly 2002]
- A0A146F7N5; Aspergillus luchuensis [Tokashiki 2019]
- AFUA_3G00910 (Q4WFV3), AFUA_1G15440 (Q4WRQ8), AFUA_2G11270 (Q4X143) (AFUA_3G00910 (Q4WFV3): i.e. Neosartorya fumigata, gene AGS1; AFUA_1G15440 (Q4WRQ8): i.e. Neosartorya fumigata, gene AGS3; AFUA_2G11270 (Q4X143): i.e. Neosartorya fumigata, gene AGS2); Aspergillus fumigatus [Beauvais 2013]
- AgsC (Q5GHR3), AgsB (Q5GHR4), AgsA (Q5GHR5) (AgsC (Q5GHR3): PcagsC; ATCC 48271; AgsB (Q5GHR4): PcagsB; ATCC 48271; AgsA (Q5GHR5): PcagsA; ATCC 48271); Penicillium chrysogenum [Damveld 2005a]
- AgsE (Q5GHR6), AgsD (Q5GHR7), AgsB (Q5GHR9), AgsA (Q5GHS0) (AgsE (Q5GHR6): AbagsE; N402; AgsD (Q5GHR7): AbagsC; N402; AgsD (Q5GHR7): AbagsD; N402; AgsB (Q5GHR9): AbagsB; N402; AgsA (Q5GHS0): AbagsA; N402); Aspergillus niger, Aspergillus niger N402 [Damveld 2005a]
- ANIA_05885 (Q5B0P5) (i.e. Emericella nidulans, genes agsA and agsB); Aspergillus nidulans, Aspergillus nidulans ATCC 38163 [Yoshimi 2013]
- AO090010000106 (Q2TXK6), AO090026000523 (Q2UEQ6), AO090003001500 (Q2UIS4); Aspergillus oryzae, Aspergillus oryzae ATCC 42149, Aspergillus oryzae RIB 40 [Miyazawa 2016]

Natural substrates and products:
- expression of the agsA gene and to a lesser extent also of agsE are induced in the presence of the cell wall stress-inducing compounds such as Calco X uor White (CFW), SDS, and caspofungin. Induction of agsA in response to cell wall stress contributes to ensuring cell wall integrity; Aspergillus niger, Aspergillus niger N402 [Damveld 2005a]
- expression of the agsA gene and to a lesser extent also of agsE is induced in the presence of the cell wall stress-inducing compounds such as Calco X uor White (CFW), SDS, and caspofungin. Induction of agsA in response to cell wall stress contributes to ensuring cell wall integrity; Aspergillus niger, Aspergillus niger N402 [Damveld 2005a]
- induction of 1,3-alpha D-glucan synthase-encoding genes in response to cell wall stress; Penicillium chrysogenum [Damveld 2005a]
- UDP-glucose + [alpha-D-glucosyl-(1-3)]n -> UDP + [alpha-D-glucosyl-(1-3)]n+1; Streptococcus mutans, Streptococcus mutans AHT [Yamashita 1989]
- UDP-glucose + [alpha-D-glucosyl-(1->3)]n -> UDP + [alpha-D-glucosyl-(1->3)]n+1; Aspergillus oryzae, Aspergillus oryzae RIB 40, Aspergillus oryzae ATCC 42149, Aspergillus nidulans, Aspergillus nidulans ABPU1, Aspergillus luchuensis [Miyazawa 2016, Miyazawa 2018, Tokashiki 2019]

Substrates and products:
- no activity with p-aminophenyl, p-nitrophenyl, and 6-(fluorescein-5-carboxamido)-hexanoic acid succimidyl ester; Lactobacillus helveticus, Lactobacillus helveticus NCC2745 [Jolly 2002]
- UDP-glucose + 2-(octadecylthio)-ethyl-beta-D-glucose -> UDP + 2-(octadecylthio)-ethyl-beta-D-glucose-1,3-alpha-D-glucose (synthetic acceptor composed of a monosaccharide linked to a long hydrophobic aliphatic chain, -CH2CH2SC18H37); Lactobacillus helveticus, Lactobacillus helveticus NCC2745 [Jolly 2002]
- UDP-glucose + [alpha-D-glucosyl-(1-3)]n -> UDP + [alpha-D-glucosyl-(1-3)]n+1 (a glucan primer is needed to begin the reaction which brings about elongation of the glucan chains); Streptococcus mutans, Streptococcus mutans AHT [Yamashita 1989]
- UDP-glucose + [alpha-D-glucosyl-(1-3)]n -> UDP + [alpha-D-glucosyl-(1-3)]n+1 (enzyme EpsF: introduction of an alpha-1,3-linkage branch at the first beta-D-glucose-phosphate of the side-chain; product: product analysis); Lactobacillus helveticus, Lactobacillus helveticus NCC2745 [Jolly 2002]
- UDP-glucose + [alpha-D-glucosyl-(1-3)]n -> UDP + [alpha-D-glucosyl-(1-3)]n+1 (enzyme catalyzes both the hydrolysis of sucrose to glucose and fructose and the glucosyl transfer to glucosyl polymers to yield water-insoluble glucan involving 2 different active sites, the enzyme catalyzes only sucrose hydrolysis however in the absence of 1,6-alpha-D-glucan as acceptor); Streptococcus mutans, Streptococcus mutans AHT [Yamashita 1989]
- UDP-glucose + [alpha-D-glucosyl-(1-3)]n -> UDP + [alpha-D-glucosyl-(1-3)]n+1 (enzyme forms alpha-1,3- and alpha-1,6-linkages onto the initial beta-D-glucose-phosphate; product: product analysis); Lactobacillus helveticus, Lactobacillus helveticus NCC2745 [Jolly 2002]
- UDP-glucose + [alpha-D-glucosyl-(1-3)]n -> UDP + [alpha-D-glucosyl-(1-3)]n+1 (introduction of an alpha-1,3-linkage branch at the C3-position to the alpha-1,6-chain); Streptococcus mutans, Streptococcus mutans AHT [Yamashita 1989]
- UDP-glucose + [alpha-D-glucosyl-(1-3)]n -> UDP + [alpha-D-glucosyl-(1-3)]n+1 (substrate specificity; product: product analysis); Lactobacillus helveticus, Lactobacillus helveticus NCC2745 [Jolly 2002]

Inhibitors (-):
- Antiserum against the isolated 1,3-alpha-D-glucan synthase (glucosyl transfer activity is completely inhibited, not sucrose hydrolysis activity); Streptococcus mutans [Yamashita 1989]

Specific activity:
- assay development; Lactobacillus helveticus [Jolly 2002]

Function:
- analysis of the monosaccharide composition of the cell walls from wild-type, tripleDELTA (agsADELTAagsBDELTAagsCDELTA), and quintupleDELTA (agsADELTAagsBDELTAagsCDELTAamyGDELTA), lyophilized hyphal cells of each strain of Aspergillus oryzae, overview. The HW fraction mainly contains galactose and mannose and the AS1 fraction mainly contains glucose and mannose. The alkali-soluble 2 (AS2) fraction derived from Aspergillus oryzae wild-type mainly contains glucose (approx. 20% of the AS2 fraction) with a small amount of mannose. But those derived from Aspergillus oryzae tripleDELTA and quintupleDELTA contain significantly less glucose. The alkali-soluble 1 (A1) fraction derived from each strain contains glucose, glucosamine, and mannose. The glucose and glucosamine contents of the A1 fraction derived from each strain are around 28% and 20% of the total dry weight of the A1 fraction, respectively; Aspergillus oryzae [Miyazawa 2016]
- determination of the average molecular mass of polysaccharides in cell extracts, methylation analysis of alkali-soluble glucan, overview. alpha-1,3-Glucan is located in the inner layer in the agsA overexpressing strain; Aspergillus nidulans [Miyazawa 2018]
- determination of the average molecular mass of polysaccharides in cell extracts, methylation analysis of alkali-soluble glucan, overview. alpha-1,3-Glucan is located in the outer layer of the cell wall in the agsB overexpressing strain; Aspergillus nidulans, Aspergillus oryzae [Miyazawa 2018]
- expression profiles of genes involved in cell wall biosynthesis. Levels of transcription of several cell wall-related genes (gelA, chsA, and gfaA) are significantly upregulated in the agsB disruption strain, transcription of gelB and csmB is significantly downregulated in the disruptant. In the CagsB strain, the expression of genes agsA, fksA, gelA, chsA, and gfaA is significantly upregulated under the agsB-repressing conditions, as is the case in the agsB disruption strain for all except fksA. In contrast, under the agsB-inducing conditions, the expression levels of fksA, gelB, chsD, and gfaA are significantly reduced in the CagsB strain, gene csmA is significantly upregulated under these conditions; Aspergillus nidulans [Yoshimi 2013]
- evolution (AgsE is one of five alpha-1,3-glucan synthase genes in Aspergillus luchuensis and a homologue of the major alpha-1,3-glucan synthase agsB in Aspergillus nidulans); Aspergillus luchuensis [Tokashiki 2019]
- malfunction (alpha-1,3-glucan is the main component of the alkali-soluble cell wall fraction in the wild-type and agsA disruption strains, but almost no alpha-1,3-glucan is found in the alkali-soluble fraction derived from either the agsB disruption strain or the CagsB strain under the agsB-repressed conditions, regardless of the agsA genetic background. Hyphal morphology of the control and agsB disruption strains, overview); Aspergillus nidulans [Yoshimi 2013]
- malfunction (deletion of all the three AGS genes results in a triple mutant that is devoid of alpha-(1,3)-glucan in its cell wall, buts growth and germination is identical to that of the parental strain in vitro. In the experimental murine aspergillosis model, this mutant is less pathogenic than the parental strain. The AGS deletion results in an extensive structural modification of the conidial cell wall, especially conidial surface where the rodlet layer is covered by an amorphous glycoprotein matrix. The surface modification is responsible for viability reduction of conidia in vivo, which explains decrease in the virulence of triple agsD mutant); Aspergillus fumigatus [Beauvais 2013]
- malfunction (deletion of all the three AGS genes results in a triple mutant that is devoid of alpha-(1,3)-glucan in its cell wall, buts growth and germination is identical to that of the parental strain in vitro. In the experimental murine aspergillosis model, this mutant is less pathogenic than the parental strain. The AGS deletion results in an extensive structural modification of the conidial cell wall, especially conidial surface where the rodlet layer is covered by an amorphous glycoprotein matrix. Thie surface modification is responsible for viability reduction of conidia in vivo, which explains decrease in the virulence of triple agsD mutant); Aspergillus fumigatus [Beauvais 2013]
- malfunction (disruption of agsE in Aspergillus luchuensis strain NBRC 4314 (DELTAagsE) shows that protoplast formation in DELTAagsE is comparable with protoplast formation in Aspergillus oryzae with commercial cell wall-digesting enzyme Yatalase. The DELTAagsE protoplasts are also competent for transformation with the protoplast-PEG method); Aspergillus luchuensis [Tokashiki 2019]
- malfunction (disruption of the genes encoding cell wall alpha-1,3-glucan synthase leads to increased enzyme production under liquid culture conditions in the industrial fungus Aspergillus oryzae. The amount of CutL1 secreted by the tripleDELTA-cutL1 and quintupleDELTA- cutL1 strains iapproximately twice that produced by the wild-type-cutL1 strain); Aspergillus oryzae [Miyazawa 2016]
- malfunction (disruption of the genes encoding cell wall alpha-1,3-glucan synthase leads to increased enzyme production under liquid culture conditions in the industrial fungus Aspergillus oryzae. The amount of CutL1 secreted by the tripleDELTA-cutL1 and quintupleDELTA- cutL1 strains is approximately twice that produced by the wild-type-cutL1 strain); Aspergillus oryzae [Miyazawa 2016]
- malfunction (overexpression of Aspergillus nidulans alpha-1,3-glucan synthase increases cellular adhesion and causes cell wall defects); Aspergillus nidulans [He 2018]
- malfunction (the disruption of the agsA gene does not alter or slightly increase the alpha-1,3-glucan content compared to wild-type. Overexpression of agsA increases the amount of alkali-soluble glucan compared to wild-type. Alkali-soluble glucan from the agsA overexpressing strain is composed mainly of alpha-1,3-glucan (1,3,5-triacetyl-2,4,6-tri-O-methyl-D-glucitol). The average molecular mass of alkali-soluble glucan is larger in agsA overexpressing than in agsB overespressing strains. The double mutant DELTAagsA-DELTAagsB strain lacks cell wall alpha-1,3-glucan); Aspergillus nidulans [Miyazawa 2018]
- malfunction (the disruption of the agsB gene leads to loss of alpha-1,3-glucan. Overexpression of agsA increases the amount of alkali-soluble glucan compared to wild-type. Alkali-soluble glucan from the agsB overexpressing strain is composed mainly of alpha-1,3-glucan (1,3,5-triacetyl-2,4,6-tri-O-methyl-D-glucitol). The double mutant DELTAagsA-DELTAagsB strain lacks cell wall alpha-1,3-glucan); Aspergillus nidulans [Miyazawa 2018]
- malfunction (the disruption of the agsB gene leads to the loss of alpha-1,3-glucan. Overexpression of agsB increases the amount of alkali-soluble glucan compared to wild-type. Alkali-soluble glucan from the agsB overexpressing strain is composed mainly of alpha-1,3-glucan. The average molecular mass of alkali-soluble glucan is larger in agsA overexpressing than in agsB overespressing strains); Aspergillus oryzae [Miyazawa 2018]
- physiological function (alpha-1,3-glucan has important roles in fungal cellular adhesion and may contribute to fungal pathogenesis); Aspergillus nidulans [He 2018]
- physiological function (alpha-1,3-glucan is one of the main polysaccharides in the cell wall of filamentous fungi. Aspergillus nidulans has two alpha-1,3-glucan synthase genes, agsA and agsB. AgsB is a major alpha-1,3-glucan synthase in vegetative hyphae, but the function of AgsA is intracellular); Aspergillus nidulans [Miyazawa 2018]
- physiological function (alpha-1,3-glucan is one of the main polysaccharides in the cell wall of filamentous fungi. Aspergillus nidulans has two alpha-1,3-glucan synthase genes, agsA and agsB. AgsB is a major alpha-1,3-glucan synthase in vegetative hyphae, but the function of AgsA is intracellular. alpha-1,3-Glucan in vegetative hyphae is synthesized mainly by AgsB. AgsB is required for alpha-1,3 glucan biosynthesis under normal growth conditions); Aspergillus nidulans, Aspergillus oryzae [Miyazawa 2018]
- physiological function (role of the alpha-1,3-glucan synthase gene agsE in protoplast formation: agsE appears to inhibit protoplast formation in Aspergillus luchuensis, overview); Aspergillus luchuensis [Tokashiki 2019]
- physiological function (the ags genes play a major role in alpha-1,3-glucan biosynthesis in Aspergillus oryzae, while the amyD and amyG genes do not); Aspergillus oryzae [Miyazawa 2016]
- physiological function (the enzyme is involved in biosynthesis of alpha-1,3-glucan and the cell wall biogenesis. alpha-(1,3)-Glucan is a major cell wall component of most ascomycetous and basidiomycetous fungi, including the human pathogens. In Aspergillus fumigatus, alpha-(1,3)-glucan is a key component of the extracellular matrix, which encloses the cell wall beta-(1,3)-glucan-chitin fibrillar core); Aspergillus fumigatus [Beauvais 2013]
- physiological function (the enzyme is involved in the cell wall biogenesis. Alteration of the alpha-1,3-glucan amount is counterbalanced by alterations in the amount of another cell wall component such as beta-1,3-glucan or chitin); Aspergillus nidulans [Yoshimi 2013]

Localisation:
- alpha-1,3-glucan is located in the inner layer in the agsA overexpressing strain; Aspergillus nidulans [Miyazawa 2018]
- alpha-1,3-glucan is located in the outer layer of the cell wall in the agsB overexpressing strain; Aspergillus nidulans, Aspergillus oryzae [Miyazawa 2018]
- cell wall; Aspergillus nidulans, Aspergillus fumigatus, Aspergillus oryzae, Aspergillus luchuensis [Yoshimi 2013, Beauvais 2013, Miyazawa 2018, Tokashiki 2019, He 2018]
- intracellular; Aspergillus nidulans [Miyazawa 2018]
- protoplast; Aspergillus luchuensis [Tokashiki 2019]

Source tissue:
- huelle cell (nursing cells of cleistothecia); Aspergillus nidulans [Miyazawa 2018]
- hypha; Aspergillus nidulans, Aspergillus oryzae [Miyazawa 2018]
- mycelium; Aspergillus oryzae, Aspergillus nidulans, Aspergillus luchuensis [Miyazawa 2016, Miyazawa 2018, Tokashiki 2019, He 2018]

Variants:
- construction of several mutant strains in Aspergillus nidulans by gene replacement: agsA disruption, agsB disruption, and double-disruption strains, as well asl CagsB strains in which agsB expression is controlled by the inducible alcA promoter, with or without the agsA-disrupting mutation. The agsA disruption strains do not show markedly different phenotypes from the wild-type strain. The agsB disruption strains forms dispersed hyphal cells under liquid culture conditions, regardless of the agsA genetic background. Dispersed hyphal cells are also observed in liquid culture of the CagsB strains when agsB expression is repressed, whereas these strains grow normally in plate culture even under the agsB-repressed conditions. Phenotypes, overview; Aspergillus nidulans [Yoshimi 2013]
- deletion of all the three AGS genes, the ags1DELTAags2DELTAags3DELTA (agsDELTA) mutants are less virulent than the parental strain in murine model of aspergillosis, mutant phenotypes, overview. Susceptibility of the agsDELTA and parental strain conidia to antifungal molecules is similar. The resting conidia of the agsDELTA mutants are immediately recognized by the innate immune system of mice because the surface rodlet layer is masked by a layer of glycoproteins, overview; Aspergillus fumigatus [Beauvais 2013]
- deltaags3, with a non-functional, disrupted AGS3 gene. The cell wall composition of the mycelium or the conidia of the deltaags3 mutant and the wild type strain does not present any qualitive or quantitive differences. The dense outer layer surrounding the conidial cell wall that contains melanin is 2times thicker in the deltaags3 mutants than in the wild type. Deletion of AGS1 results in a 2.8 and 1.9fold increase in the expression of AGS1 and AGS2, respectively. Lung invasion in infected mice is significantly higher in the mutant than in the wild type. The mutant has a better resistance to reactive oxygen species and a quicker germination rate; Aspergillus fumigatus [Maubon 2006]
- disruption of gene agsE in Aspergillus luchuensis (DELTAagsE) with Agrobacterium-mediated transformation (AMT) . The DELTAagsE protoplasts are also competent for transformation with the protoplast-PEG method. Phenotypes of the agsE disruptant, overview; Aspergillus luchuensis [Tokashiki 2019]
- disruption of the genes encoding cell wall alpha-1,3-glucan synthases, i.e. agsA, agsB, agsC, in Aspergillus oryzae strain NS4 (sC-, niaD-) leads to increased enzyme production under liquid culture conditions in the industrial fungus Aspergillus oryzae. Transformation of the cutinase-encoding gene cutL1 into Aspergillus oryzae wild-type and the tripleDELTA mutant showing that tripleDELTA-cutL1 forms smaller hyphal pellets and shows both greater biomass and increased CutL1 productivity compared to wild-type-cutL1, which might be attributable to a decrease in the number of tripleDELTA-cutL1 cells under anaerobic conditions. Mutant phenotypes, overview. Analysis of the monosaccharide composition of the cell walls from wild-type, tripleDELTA (agsADELTAagsBDELTAagsCDELTA), and quintupleDELTA (agsADELTAagsBDELTAagsCDELTAamyGDELTA), lyophilized hyphal cells of each strain of Aspergillus oryzae, overview. The HW fraction mainly contains galactose and mannose and the AS1 fraction mainly contains glucose and mannose. The alkali-soluble 2 (AS2) fraction derived from Aspergillus oryzae wild-type mainly contains glucose (approx. 20% of the AS2 fraction) with a small amount of mannose. But those derived from Aspergillus oryzae tripleDELTA and quintupleDELTA contain significantly less glucose. The alkali-soluble 1 (A1) fraction derived from each strain contains glucose, glucosamine, and mannose. The glucose and glucosamine contents of the A1 fraction derived from each strain are around 28% and 20% of the total dry weight of the A1 fraction, respectively; Aspergillus oryzae [Miyazawa 2016]
- disruption of the genes encoding cell wall alpha-1,3-glucan synthases, i.e. agsA, agsB, agsC, in Aspergillus oryzae strain NS4 (sC-, niaD-) leads to increased enzyme production under liquid culture conditions in the industrial fungus Aspergillus oryzae. Transformation of the cutinase-encoding gene cutL1 into Aspergillus oryzae wild-type and the tripleDELTA mutant showing that tripleDELTA-cutL1 forms smaller hyphal pellets and shows both greater biomass and increased CutL1 productivity compared to wild-type-cutL1, which might be attributable to a decrease in the number of tripleDELTA-cutL1 cells under anaerobic conditions. Mutant phenotypes, overview. The amount of CutL1 secreted by the tripleDELTA-cutL1 and quintupleDELTA- cutL1 strains is approximately twice that produced by the wild-type-cutL1 strain. Analysis of the monosaccharide composition of the cell walls from wild-type, tripleDELTA (agsADELTAagsBDELTAagsCDELTA), and quintupleDELTA (agsADELTAagsBDELTAagsCDELTAamyGDELTA), lyophilized hyphal cells of each strain of Aspergillus oryzae, overview. The HW fraction mainly contains galactose and mannose and the AS1 fraction mainly contains glucose and mannose. The alkali-soluble 2 (AS2) fraction derived from Aspergillus oryzae wild-type mainly contains glucose (approx. 20% of the AS2 fraction) with a small amount of mannose. But those derived from Aspergillus oryzae tripleDELTA and quintupleDELTA contain significantly less glucose. The alkali-soluble 1 (A1) fraction derived from each strain contains glucose, glucosamine, and mannose. The glucose and glucosamine contents of the A1 fraction derived from each strain are around 28% and 20% of the total dry weight of the A1 fraction, respectively; Aspergillus oryzae [Miyazawa 2016]
- disruption of the genes encoding cell wall alpha-1,3-glucan synthases, i.e. agsA, agsB, agsC, in Aspergillus oryzae strain NS4 (sC-, niaD-) leads to increased enzyme production under liquid culture conditions in the industrial fungus Aspergillus oryzae. Transformation of the cutinase-encoding gene cutL1 into Aspergillus oryzae wild-type and the tripleDELTA mutant showing that tripleDELTA-cutL1 forms smaller hyphal pellets and shows both greater biomass and increased CutL1 productivity compared to wild-type-cutL1, which might be attributable to a decrease in the number of tripleDELTA-cutL1 cells under anaerobic conditions. The amount of CutL1 secreted by the tripleDELTA-cutL1 and quintupleDELTA- cutL1 strains is approximately twice that produced by the wild-type-cutL1 strain. Analysis of the monosaccharide composition of the cell walls from wild-type, tripleDELTA (agsADELTAagsBDELTAagsCDELTA), and quintupleDELTA (agsADELTAagsBDELTAagsCDELTAamyGDELTA), lyophilized hyphal cells of each strain of Aspergillus oryzae, overview. The HW fraction mainly contains galactose and mannose and the AS1 fraction mainly contains glucose and mannose. The alkali-soluble 2 (AS2) fraction derived from Aspergillus oryzae wild-type mainly contains glucose (approx. 20% of the AS2 fraction) with a small amount of mannose. But those derived from Aspergillus oryzae tripleDELTA and quintupleDELTA contain significantly less glucose. The alkali-soluble 1 (A1) fraction derived from each strain contains glucose, glucosamine, and mannose. The glucose and glucosamine contents of the A1 fraction derived from each strain are around 28% and 20% of the total dry weight of the A1 fraction, respectively; Aspergillus oryzae [Miyazawa 2016]
- generation of an Aspergillus nidulans alpha-1,3-glucan in constitutive overexpression strain. Constitutive high-level alpha-1,3-glucan synthase activity increases hyphal wall thickness, but colonies grow slowly and sporulate poorly and have much higher adhesion to hydrophobic materials. In contrast to the wild-type strain, the overexpression strain forms a biofilm-like structure in plastic culture wells that is as adhesive as wild-type Aspergillus fumigatus. The high level of agsB expression is deleterious. Phenotype, overview; Aspergillus nidulans [He 2018]
- overexpression of agsA in Aspergillus nidulans under the control of a constitutive promoter in the genetic background of agsB disruptants, the native promoter is replaced by the constitutive tef1 promoter. Alkali-soluble glucan from the agsA overexpressing strain is composed mainly of alpha-1,3-glucan. The agsA gene is disrupted by using the Cre/loxP marker recycling system. Generation of an agsA deletion mutant strain agsADELTA. Genetic structure of mutant strains, overview. The double mutant DELTAagsA-DELTAagsB strain lacks cell wall alpha-1,3-glucan; Aspergillus nidulans [Miyazawa 2018]
- overexpression of agsB in Aspergillus nidulans under control of a constitutive promoter in the genetic background of agsA disruptants, the native promoter is replaced by the constitutive tef1 promoter. Generation of an agsB deletion mutant strain agsBDELTA. Genetic structure of mutant strains, overview. The double mutant DELTAagsA-DELTAagsB strain lacks cell wall alpha-1,3-glucan; Aspergillus nidulans [Miyazawa 2018]

pH optimum:
- 6 (assay at); Streptococcus mutans [Yamashita 1989]

Cloning:
- cloning of eps gene cluster from genomic library and expression in Escherichia coli as His-tagges or GST-tagged proteins, DNA sequence analysis; Lactobacillus helveticus [Jolly 2002]
- Escherichia coli strain DH5alpha; Aspergillus fumigatus [Maubon 2006]
- expression in Escherichia coli; Penicillium chrysogenum [Damveld 2005a]
- expression in Escherichia coli. Isolation of fragments of a family of five 1,3-alpha D-glucan synthase-encoding genes (agsA-E); Aspergillus niger [Damveld 2005a]
- gene agsA, recombinant expression of GFP-tagged enzyme in Aspergillus nidulans; Aspergillus nidulans [Miyazawa 2018]
- gene agsB, quantitative PCR enzyme expression analysis, constitutive overexpression in Aspergillus nidulans. The high level of agsB expression is deleterious; Aspergillus nidulans [He 2018]
- gene agsB, recombinant expression of GFP-tagged enzyme in Aspergillus nidulans; Aspergillus nidulans, Aspergillus oryzae [Miyazawa 2018]
- genes agsA and agsB, expression analysis; Aspergillus nidulans [Yoshimi 2013]

Purification:
- protoplast generation in Aspergillus luchuensis wild-type and DELTAagsE strains; Aspergillus luchuensis [Tokashiki 2019]
- recombinant as His-tagged or GST-tagged proteins from Escherichia coli; Lactobacillus helveticus [Jolly 2002]

Names used:
- AbagsA; Aspergillus niger [Damveld 2005a]
- AbagsB; Aspergillus niger [Damveld 2005a]
- AbagsC; Aspergillus niger [Damveld 2005a]
- AbagsD; Aspergillus niger [Damveld 2005a]
- AbagsE; Aspergillus niger [Damveld 2005a]
- AGS; Aspergillus nidulans [Yoshimi 2013]
- Ags1; Aspergillus fumigatus [Beauvais 2013]
- AGS2; Aspergillus fumigatus [Beauvais 2013]
- AGS3; Aspergillus fumigatus [Maubon 2006, Beauvais 2013]
- AGS3 (a gene coding for a putative alpha(1-3)glucan synthase); Aspergillus fumigatus [Maubon 2006]
- agsA; Aspergillus niger, Aspergillus oryzae, Aspergillus nidulans [Damveld 2005b, Miyazawa 2016, Miyazawa 2018]
- agsA (gene encoding the alpha-1,3-glucan synthase in Aspergillus niger); Aspergillus niger [Damveld 2005b]
- agsB; Aspergillus oryzae, Aspergillus nidulans [Miyazawa 2016, Miyazawa 2018, He 2018]
- agsC; Aspergillus oryzae [Miyazawa 2016]
- agsE; Aspergillus luchuensis [Tokashiki 2019]
- alpha-1,3-glucan synthase; Aspergillus nidulans, Aspergillus oryzae [Miyazawa 2018]
- PcagsA; Penicillium chrysogenum [Damveld 2005a]
- PcagsB; Penicillium chrysogenum [Damveld 2005a]
- PcagsC; Penicillium chrysogenum [Damveld 2005a]

References:
[Yamashita 1989] Yamashita, Y.; Hanada, N.; Itoh-Andoh, M.; Takehara, T. Evidence for the presence of two distinct sites of sucrose hydrolysis and glucosyl transfer activities on 1,3-alpha-D-glucan synthase of Streptococcus mutans (1989), FEBS Lett., 243, 343-346.
[Jolly 2002] Jolly, L.; Newell, J.; Porcelli, I.; Vincent, S.J.F.; Stingele, F. Lactobacillus helveticus glycosyltransferases: from genes to carbohydrate synthesis (2002), Glycobiology, 12, 319-327.
[Damveld 2005a] Damveld, R.A.; van Kuyk, P.A.; Arentshorst, M.; Klis, F.M.; van den Hondel, C.A.M.J.J.; Ram, A.F.J. Expression of agsA, one of five 1,3-alpha-D-glucan synthase-encoding genes in Aspergillus niger, is induced in response to cell wall stress (2005), Fungal Genet. Biol., 42, 165-177.
[Maubon 2006] Maubon, D.; Park, S.; Tanguy, M.; Huerre, M.; Schmitt, C.; Prevost, M.C.; Perlin, D.S.; Latge, J.P.; Beauvais, A. AGS3, an a(1-3)glucan synthase gene family member of Aspergillus fumigatus, modulates mycelium growth in the lung of experimentally infected mice (2006), Fungal Genet. Biol., 43, 366-375.
[Damveld 2005b] Damveld, R.A.; Arentshorst, M.; Franken, A.; vanKuyk, P.A.; Klis, F.M.; van den Hondel, C.A.; Ram, A.F. The Aspergillus niger MADS-box transcription factor RlmA is required for cell wall reinforcement in response to cell wall stress (2005), Mol. Microbiol., 58, 305-319.
[Yoshimi 2013] Yoshimi, A.; Sano, M.; Inaba, A.; Kokubun, Y.; Fujioka, T.; Mizutani, O.; Hagiwara, D.; Fujikawa, T.; Nishimura, M.; Yano, S.; Kasahara, S.; Shimizu, K.; Yamaguchi, M.; Kawakami, K.; Abe, K. Functional analysis of the alpha-1,3-glucan synthase genes agsA and agsB in Aspergillus nidulans: agsB is the major alpha-1,3-glucan synthase in this fungus (2013), PLoS ONE, 8, e54893.
[Beauvais 2013] Beauvais, A.; Bozza, S.; Kniemeyer, O.; Formosa, C.; Formosa, C.; Balloy, V.; Henry, C.; Roberson, R.W.; Dague, E.; Chignard, M.; Brakhage, A.A.; Romani, L.; Latge, J.P. Deletion of the alpha-(1,3)-glucan synthase genes induces a restructuring of the conidial cell wall responsible for the avirulence of Aspergillus fumigatus (2013), PLoS Pathog., 9, e1003716.
[Miyazawa 2016] Miyazawa, K.; Yoshimi, A.; Zhang, S.; Sano, M.; Nakayama, M.; Gomi, K.; Abe, K. Increased enzyme production under liquid culture conditions in the industrial fungus Aspergillus oryzae by disruption of the genes encoding cell wall alpha-1,3-glucan synthase (2016), Biosci. Biotechnol. Biochem., 80, 1853-1863 .
[Miyazawa 2018] Miyazawa, K.; Yoshimi, A.; Kasahara, S.; Sugahara, A.; Koizumi, A.; Yano, S.; Kimura, S.; Iwata, T.; Sano, M.; Abe, K. Molecular mass and localization of alpha-1,3-glucan in cell wall control the degree of hyphal aggregation in liquid culture of Aspergillus nidulans (2018), Front. Microbiol., 9, 2623 .
[Tokashiki 2019] Tokashiki, J.; Hayashi, R.; Yano, S.; Watanabe, T.; Yamada, O.; Toyama, H.; Mizutani, O. Influence of alpha-1,3-glucan synthase gene agsE on protoplast formation for transformation of Aspergillus luchuensis (2019), J. Biosci. Bioeng., 128, 129-134 .
[He 2018] He, X.; Li, S.; Kaminskyj, S.G.W. Overexpression of Aspergillus nidulans alpha-1,3-glucan synthase increases cellular adhesion and causes cell wall defects (2018), Med. Mycol., 56, 645-648 .